# FABP2, fatty acid binding protein 2, intestinal (Macaca mulatta)

Lipid-related gene in the LIPID MAPS Proteome Database (LMP014080). Gene ID 705475. UniProt F7FGH2.

Alternate names: fatty acid binding protein 2, intestinal;
Map Location: chromosome:5
Similarity: Belongs to the calycin superfamily. Fatty-acid binding protein (FABP) family.
KEGG pathways: Fat digestion and absorption; PPAR signaling pathway
GO function: lipid binding (IEA); transporter activity (IEA)
GO component: intracellular (IEA)
Domains: Calycin; Calycin-like; Cytosolic fatty-acid binding; Lipocalin/cytosolic fatty-acid binding domain